lum (ZFIN:ZDB-GENE-040625-24)
Organism: Danio rerio
Type: Gene Ontology causal activity model

Annotated activities:
- lum acts causally upstream of or within embryonic camera-type eye morphogenesis [mutant phenotype: PMID 20551313]
- lum acts causally upstream of or within collagen fibril organization [mutant phenotype: PMID 20551313]